# 12q24.31
Organism: Homo sapiens
Source: CancerGeneCensus, chr band

Members (6):
BCL7A, CLIP1, HNF1A, NCOR2, SETD1B, ZCCHC8